Organisms with evidence: Lactococcus lactis, Escherichia coli str. K-12 substr. MG1655, Pyrococcus sp. ST04
Source: MetaCyc

Reaction steps:
1. phosphate + α,α-trehalose 6-phosphate <=> β-D-glucose 6-phosphate + β-D-glucopyranose 1-phosphate (EC 2.4.1.216)
   enzyme: trehalose-6-phosphate phosphorylase [Lactococcus lactis], encoded by trePP (LL0428); cofactors: phosphate
2. β-D-glucopyranose 1-phosphate <=> β-D-glucose 6-phosphate (EC 5.4.2.6)
   enzyme: β-phosphoglucomutase, gene not recorded; cofactors: glucose-1,6-bisphosphate; activated by Mn2+ (allosteric), Mg2+ (allosteric), Co2+ (allosteric); inhibited by Ca2+, fluoride, arsenate
   enzyme: β-phosphoglucomutase, gene not recorded; cofactors: Mn2+
   enzyme: β-phosphoglucomutase [Lactococcus lactis], encoded by pgmB (LL0429)
   enzyme: β-phosphoglucomutase [Escherichia coli], encoded by ycjU (b1317); cofactors: Mg2+; located in cytosol
   enzyme: β-phosphoglucomutase [Pyrococcus sp. ST04], encoded by β-pgm (I3RFR5); cofactors: Mg2+

Genes (4): trePP, pgmB, ycjU, β-pgm

Pathway name: trehalose degradation III

Identifier: PWY-2721
Pathway class: Trehalose Degradation
Expected taxonomic range: Bacillota
